RHEA:46804: sphingolipid C(9)-methyltransferase

Enzyme classification: EC 2.1.1.317, sphingolipid C(9)-methyltransferase
Equation: a (4E,8E)-4-sphinga-4,8-dienine ceramide + S-adenosyl-L-methionine = a 9-methyl-(4E,8E)-sphinga-4,8-dienine ceramide + S-adenosyl-L-homocysteine + H(+)
Left side:
- a (4E,8E)-4-sphinga-4,8-dienine ceramide [N-acyl-(4E,8E)-sphinga-4,8-dienine]: CHEBI:85953; formula C19H34NO3R, charge 0; SMILES *C(=O)N[C@@H](CO)[C@H](O)/C=C/CC/C=C/CCCCCCCCC
- S-adenosyl-L-methionine [S-adenosyl-L-methionine zwitterion]: CHEBI:59789; formula C15H23N6O5S, charge 1; SMILES C[S+](CC[C@H]([NH3+])C(=O)[O-])C[C@H]1O[C@@H](n2cnc3c(N)ncnc32)[C@H](O)[C@@H]1O
Right side:
- a 9-methyl-(4E,8E)-sphinga-4,8-dienine ceramide [N-acyl-(4E,8E)-9-methylsphinga-4,8-dienine]: CHEBI:87033; formula C20H36NO3R, charge 0; SMILES *C(=O)N[C@@H](CO)[C@H](O)/C=C/CC/C=C(\C)CCCCCCCCC
- S-adenosyl-L-homocysteine [S-adenosyl-L-homocysteine zwitterion]: CHEBI:57856; formula C14H20N6O5S, charge 0; SMILES Nc1ncnc2c1ncn2[C@@H]1O[C@H](CSCC[C@H]([NH3+])C(=O)[O-])[C@@H](O)[C@H]1O
- H(+) [hydron]: CHEBI:15378; formula H, charge 1; SMILES [H+]
Reaction SMILES (left to right): *C(=O)N[C@@H](CO)[C@H](O)/C=C/CC/C=C/CCCCCCCCC.C[S+](CC[C@H]([NH3+])C(=O)[O-])C[C@H]1O[C@@H](N2C=NC3=C2N=CN=C3N)[C@H](O)[C@@H]1O>>*C(=O)N[C@@H](CO)[C@H](O)/C=C/CC/C=C(\C)CCCCCCCCC.NC1=NC=NC2=C1N=CN2[C@@H]1O[C@H](CSCC[C@H]([NH3+])C(=O)[O-])[C@@H](O)[C@H]1O.[H+]
Status: approved, chemically balanced.
Cross-references: MetaCyc RXN-16336; KEGG R11193

Enzymes curated in Swiss-Prot (6 proteins, 4 organisms):
- Candida albicans (strain SC5314 / ATCC MYA-2876) (Yeast): MTS1, Sphingolipid C9-methyltransferase (Q5APD4; experimental; PMID:20019081)
- Gibberella zeae (strain ATCC MYA-4620 / CBS 123657 / FGSC 9075 / NRRL 31084 / PH-1) (Wheat head blight fungus) (Fusarium graminearum): MT1, Sphingolipid C9-methyltransferase 1 (I1RJD6; experimental; PMID:19028992); MT2, Sphingolipid C9-methyltransferase 2 (I1RNL0; experimental; PMID:19028992)
- Komagataella phaffii (strain GS115 / ATCC 20864) (Yeast) (Pichia pastoris): PAS_chr4_0465, Sphingolipid C9-methyltransferase (C4R7Z3; experimental; PMID:16339149)
- Aspergillus nidulans (strain FGSC A4 / ATCC 38163 / CBS 112.46 / NRRL 194 / M139) (Emericella nidulans): smtB, Sphingolipid C9-methyltransferase B (A0A1U8QNM5; physiological direction left-to-right; by similarity); smtA, Sphingolipid C9-methyltransferase A (A0A1U8QYZ5; physiological direction left-to-right; by similarity)

Literature: PMID:19028992, PMID:20019081, PMID:16339149
